Wipi2 (MGI:MGI:1923831)
GO-CAM causal activity model. Organism: Mus musculus.

Annotated activities:
- Wipi2 acts causally upstream of or within xenophagy [physical interaction: PMID 24954904]
- Wipi2 acts causally upstream of or within protein lipidation involved in autophagosome assembly [direct assay: PMID 24954904]
- Wipi2 acts causally upstream of or within protein localization to phagophore assembly site [physical interaction: PMID 24954904]
- Wipi2 has phosphatidylinositol-3-phosphate binding [direct assay: PMID 24954904]
- Wipi2 has protein binding; input Atg16l1 [physical interaction: PMID 24954904]
Other statements:
- Wipi2 (located in autophagosome) [direct assay: PMID 24954904]
- Wipi2 (located in phagophore assembly site) [sequence orthology: GO_REF:0000008]